enabled by FIR1 Scer
GO-CAM causal activity model. Organism: Saccharomyces cerevisiae S288C.

Activities:
1. activity of FIR1 [PMID 30455324]
   is causally upstream of or within regulation of cytokinesis [PMID 30455324]

2. activity of FIR1 [GO_REF:0000015, PMID 16788068]
Other statements:
- FIR1 (located in cellular bud neck) [PMID 14562095]

Gene products: FIR1